Cadmium (part 2 of 3)
Danio rerio, Comparative Toxicogenomics Database, MeSH D002104

- [Copper co-treated with Arsenic co-treated with Nickel co-treated with Manganese co-treated with Cadmium] affects heart development, in Embryo, Nonmammalian, Heart (PMID 37418944)
- Cadmium affects inflammatory response, in Liver (PMID 28458151)
- Cadmium affects inflammatory response, in Spleen (PMID 28458151)
- [Cadmium affects inflammatory response] which results in decreased expression of IL10 mRNA, in Liver (PMID 28458151)
- [Cadmium affects inflammatory response] which results in decreased expression of IL1B mRNA, in Liver (PMID 28458151)
- [Cadmium affects inflammatory response] which results in decreased expression of IL6 mRNA, in Liver (PMID 28458151)
- [Cadmium affects inflammatory response] which results in decreased expression of NFKBIAA mRNA, in Liver (PMID 28458151)
- [Cadmium affects inflammatory response] which results in decreased expression of NFKBIAB mRNA, in Liver (PMID 28458151)
- [Cadmium affects inflammatory response] which results in decreased expression of RELA mRNA, in Liver (PMID 28458151)
- [Cadmium affects inflammatory response] which results in decreased expression of TNFA mRNA, in Liver (PMID 28458151)
- [Cadmium affects inflammatory response] which results in increased expression of IL10 mRNA, in Spleen (PMID 28458151)
- [Cadmium affects inflammatory response] which results in increased expression of IL1B mRNA, in Spleen (PMID 28458151)
- [Cadmium affects inflammatory response] which results in increased expression of IL6 mRNA, in Spleen (PMID 28458151)
- [Cadmium affects inflammatory response] which results in increased expression of NFKBIAA mRNA, in Spleen (PMID 28458151)
- [Cadmium affects inflammatory response] which results in increased expression of RELA mRNA, in Spleen (PMID 28458151)
- [Cadmium affects inflammatory response] which results in increased expression of TNFA mRNA, in Spleen (PMID 28458151)
- Cadmium affects larval locomotory behavior, in Embryo, Nonmammalian (PMID 34752834)
- Cadmium results in increased leukocyte migration involved in inflammatory response, in Intestines (PMID 39288879)
- Cadmium results in increased lipid droplet formation, in Hepatocytes (PMID 27323295)
- [Cadmium co-treated with [Polypropylenes results in increased abundance of Microplastics]] results in increased lipid oxidation, in Intestines (PMID 39288879)
- [[Cadmium co-treated with [Polypropylenes results in increased abundance of Microplastics]] results in increased lipid oxidation] which results in increased abundance of Malondialdehyde, in Intestines (PMID 39288879)
- [Cadmium co-treated with [Polyvinyl Chloride results in increased abundance of Microplastics]] results in increased lipid oxidation, in Intestines (PMID 39288879)
- [[Cadmium co-treated with [Polyvinyl Chloride results in increased abundance of Microplastics]] results in increased lipid oxidation] which results in increased abundance of Malondialdehyde, in Intestines (PMID 39288879)
- Cadmium results in increased lipid oxidation, in Spleen (PMID 28458151)
- [Cadmium results in increased lipid oxidation] which results in increased abundance of Lipid Peroxides, in Spleen (PMID 28458151)
- [[Polystyrenes results in increased abundance of Microplastics] co-treated with [Cadmium Chloride results in increased abundance of Cadmium]] results in increased lipid oxidation, in Embryo, Nonmammalian (PMID 34968615)
- Cadmium affects membrane lipid catabolic process, in Embryo, Nonmammalian (PMID 36084721)
- Cadmium affects metabolic process, in Intestines (PMID 39288879)
- [Cadmium affects metabolic process] which results in decreased abundance of 2'-deoxy-5'-adenosine monophosphate, in Intestines (PMID 39288879)
- [Cadmium affects metabolic process] which results in decreased abundance of 2'-deoxyadenosine, in Intestines (PMID 39288879)
- [Cadmium affects metabolic process] which results in decreased abundance of 6-methylquinoline, in Intestines (PMID 39288879)
- [Cadmium affects metabolic process] which results in decreased abundance of Acetylcarnitine, in Intestines (PMID 39288879)
- [Cadmium affects metabolic process] which results in decreased abundance of acetyl tert-butyl dimethylindan, in Intestines (PMID 39288879)
- [Cadmium affects metabolic process] which results in decreased abundance of Chenodeoxycholic Acid, in Intestines (PMID 39288879)
- [Cadmium affects metabolic process] which results in decreased abundance of Cholecalciferol, in Intestines (PMID 39288879)
- [Cadmium affects metabolic process] which results in decreased abundance of Cholic Acid, in Intestines (PMID 39288879)
- [Cadmium affects metabolic process] which results in decreased abundance of ciprostene, in Intestines (PMID 39288879)
- [Cadmium affects metabolic process] which results in decreased abundance of Citrulline, in Intestines (PMID 39288879)
- [Cadmium affects metabolic process] which results in decreased abundance of Cytidine Monophosphate N-Acetylneuraminic Acid, in Intestines (PMID 39288879)
- [Cadmium affects metabolic process] which results in decreased abundance of gallocatechol, in Intestines (PMID 39288879)
- [Cadmium affects metabolic process] which results in decreased abundance of Glutathione Disulfide, in Intestines (PMID 39288879)
- [Cadmium affects metabolic process] which results in decreased abundance of hexanoylcarnitine, in Intestines (PMID 39288879)
- [Cadmium affects metabolic process] which results in decreased abundance of indol-3-yl pyruvic acid, in Intestines (PMID 39288879)
- [Cadmium affects metabolic process] which results in decreased abundance of indole, in Intestines (PMID 39288879)
- [Cadmium affects metabolic process] which results in decreased abundance of indole-3-lactic acid, in Intestines (PMID 39288879)
- [Cadmium affects metabolic process] which results in decreased abundance of methionine methyl ester, in Intestines (PMID 39288879)
- [Cadmium affects metabolic process] which results in decreased abundance of N-lactoyl-phenylalanine, in Intestines (PMID 39288879)
- [Cadmium affects metabolic process] which results in decreased abundance of norbuprenorphine, in Intestines (PMID 39288879)
- [Cadmium affects metabolic process] which results in decreased abundance of octopine, in Intestines (PMID 39288879)
- [Cadmium affects metabolic process] which results in decreased abundance of phenylalanylphenylalanine, in Intestines (PMID 39288879)
- [Cadmium affects metabolic process] which results in decreased abundance of Pyridoxamine, in Intestines (PMID 39288879)
- [Cadmium affects metabolic process] which results in decreased abundance of quinaldic acid, in Intestines (PMID 39288879)
- [Cadmium affects metabolic process] which results in decreased abundance of S-Adenosylmethionine, in Intestines (PMID 39288879)
- [Cadmium affects metabolic process] which results in decreased abundance of Sodium Cholate, in Intestines (PMID 39288879)
- [Cadmium affects metabolic process] which results in decreased abundance of Taurochenodeoxycholic Acid, in Intestines (PMID 39288879)
- [Cadmium affects metabolic process] which results in decreased abundance of Taurocholic Acid, in Intestines (PMID 39288879)
- [Cadmium affects metabolic process] which results in decreased abundance of Taurodeoxycholic Acid, in Intestines (PMID 39288879)
- [Cadmium affects metabolic process] which results in decreased abundance of Tryptophan, in Intestines (PMID 39288879)
- [Cadmium affects metabolic process] which results in decreased abundance of ursodoxicoltaurine, in Intestines (PMID 39288879)
- [Cadmium affects metabolic process] which results in increased abundance of 12-hydroxydodecanoic acid, in Intestines (PMID 39288879)
- [Cadmium affects metabolic process] which results in increased abundance of 19-hydroxyprostaglandin E2, in Intestines (PMID 39288879)
- [Cadmium affects metabolic process] which results in increased abundance of 1a,1b-dihomoprostaglandin F2, in Intestines (PMID 39288879)
- [Cadmium affects metabolic process] which results in increased abundance of 4-ketoproline, in Intestines (PMID 39288879)
- [Cadmium affects metabolic process] which results in increased abundance of 6-pentylpyrone, in Intestines (PMID 39288879)
- [Cadmium affects metabolic process] which results in increased abundance of 9-hydroperoxy-11,12-octadecadienoic acid, in Intestines (PMID 39288879)
- [Cadmium affects metabolic process] which results in increased abundance of acetophenone, in Intestines (PMID 39288879)
- [Cadmium affects metabolic process] which results in increased abundance of Adenine, in Intestines (PMID 39288879)
- [Cadmium affects metabolic process] which results in increased abundance of alpha-glycerophosphoric acid, in Intestines (PMID 39288879)
- [Cadmium affects metabolic process] which results in increased abundance of benzylideneacetone, in Intestines (PMID 39288879)
- [Cadmium affects metabolic process] which results in increased abundance of Caprolactam, in Intestines (PMID 39288879)
- [Cadmium affects metabolic process] which results in increased abundance of carvone, in Intestines (PMID 39288879)
- [Cadmium affects metabolic process] which results in increased abundance of cinnamaldehyde, in Intestines (PMID 39288879)
- [Cadmium affects metabolic process] which results in increased abundance of citraconic acid, in Intestines (PMID 39288879)
- [Cadmium affects metabolic process] which results in increased abundance of Citric Acid, in Intestines (PMID 39288879)
- [Cadmium affects metabolic process] which results in increased abundance of ethylmalonic acid, in Intestines (PMID 39288879)
- [Cadmium affects metabolic process] which results in increased abundance of gingerol, in Intestines (PMID 39288879)
- [Cadmium affects metabolic process] which results in increased abundance of Guanosine, in Intestines (PMID 39288879)
- [Cadmium affects metabolic process] which results in increased abundance of jasmone, in Intestines (PMID 39288879)
- [Cadmium affects metabolic process] which results in increased abundance of Kynurenine, in Intestines (PMID 39288879)
- [Cadmium affects metabolic process] which results in increased abundance of lysine butyrate, in Intestines (PMID 39288879)
- [Cadmium affects metabolic process] which results in increased abundance of Mestranol, in Intestines (PMID 39288879)
- [Cadmium affects metabolic process] which results in increased abundance of N-glycolylneuraminic acid, in Intestines (PMID 39288879)
- [Cadmium affects metabolic process] which results in increased abundance of Niacinamide, in Intestines (PMID 39288879)
- [Cadmium affects metabolic process] which results in increased abundance of prostaglandin F3alpha, in Intestines (PMID 39288879)
- [Cadmium affects metabolic process] which results in increased abundance of sepiapterin, in Intestines (PMID 39288879)
- [Cadmium affects metabolic process] which results in increased abundance of suberic acid, in Intestines (PMID 39288879)
- [Cadmium affects metabolic process] which results in increased abundance of undecylenic acid, in Intestines (PMID 39288879)
- [Cadmium affects metabolic process] which results in increased abundance of valerophenone, in Intestines (PMID 39288879)
- [Cadmium affects metabolic process] which results in increased abundance of verrucarol, in Intestines (PMID 39288879)
- [Cadmium co-treated with [Polypropylenes results in increased abundance of Microplastics]] affects metabolic process, in Intestines (PMID 39288879)
- [[Cadmium co-treated with [Polypropylenes results in increased abundance of Microplastics]] affects metabolic process] which results in decreased abundance of 11,12-epoxy-5,8,14-eicosatrienoic acid, in Intestines (PMID 39288879)
- [[Cadmium co-treated with [Polypropylenes results in increased abundance of Microplastics]] affects metabolic process] which results in decreased abundance of 13-hydroxyoctadecatrienic acid, in Intestines (PMID 39288879)
- [[Cadmium co-treated with [Polypropylenes results in increased abundance of Microplastics]] affects metabolic process] which results in decreased abundance of 1-methylguanosine, in Intestines (PMID 39288879)
- [[Cadmium co-treated with [Polypropylenes results in increased abundance of Microplastics]] affects metabolic process] which results in decreased abundance of 2-Aminoadipic Acid, in Intestines (PMID 39288879)
- [[Cadmium co-treated with [Polypropylenes results in increased abundance of Microplastics]] affects metabolic process] which results in decreased abundance of 2'-deoxyadenosine, in Intestines (PMID 39288879)
- [[Cadmium co-treated with [Polypropylenes results in increased abundance of Microplastics]] affects metabolic process] which results in decreased abundance of 7-ketolithocholic acid, in Intestines (PMID 39288879)
- [[Cadmium co-treated with [Polypropylenes results in increased abundance of Microplastics]] affects metabolic process] which results in decreased abundance of Acetylcarnitine, in Intestines (PMID 39288879)
- [[Cadmium co-treated with [Polypropylenes results in increased abundance of Microplastics]] affects metabolic process] which results in decreased abundance of acetyl tert-butyl dimethylindan, in Intestines (PMID 39288879)
- [[Cadmium co-treated with [Polypropylenes results in increased abundance of Microplastics]] affects metabolic process] which results in decreased abundance of Chenodeoxycholic Acid, in Intestines (PMID 39288879)
- [[Cadmium co-treated with [Polypropylenes results in increased abundance of Microplastics]] affects metabolic process] which results in decreased abundance of Cholecalciferol, in Intestines (PMID 39288879)
- [[Cadmium co-treated with [Polypropylenes results in increased abundance of Microplastics]] affects metabolic process] which results in decreased abundance of Cholic Acid, in Intestines (PMID 39288879)
- [[Cadmium co-treated with [Polypropylenes results in increased abundance of Microplastics]] affects metabolic process] which results in decreased abundance of Citrulline, in Intestines (PMID 39288879)
- [[Cadmium co-treated with [Polypropylenes results in increased abundance of Microplastics]] affects metabolic process] which results in decreased abundance of Deoxycholic Acid, in Intestines (PMID 39288879)
- [[Cadmium co-treated with [Polypropylenes results in increased abundance of Microplastics]] affects metabolic process] which results in decreased abundance of D-ribono-1,4-lactone, in Intestines (PMID 39288879)
- [[Cadmium co-treated with [Polypropylenes results in increased abundance of Microplastics]] affects metabolic process] which results in decreased abundance of Enrofloxacin, in Intestines (PMID 39288879)
- [[Cadmium co-treated with [Polypropylenes results in increased abundance of Microplastics]] affects metabolic process] which results in decreased abundance of gamma-Aminobutyric Acid, in Intestines (PMID 39288879)
- [[Cadmium co-treated with [Polypropylenes results in increased abundance of Microplastics]] affects metabolic process] which results in decreased abundance of gluconic acid, in Intestines (PMID 39288879)
- [[Cadmium co-treated with [Polypropylenes results in increased abundance of Microplastics]] affects metabolic process] which results in decreased abundance of glutamyl-glutamic acid, in Intestines (PMID 39288879)
- [[Cadmium co-treated with [Polypropylenes results in increased abundance of Microplastics]] affects metabolic process] which results in decreased abundance of hexanoylcarnitine, in Intestines (PMID 39288879)
- [[Cadmium co-treated with [Polypropylenes results in increased abundance of Microplastics]] affects metabolic process] which results in decreased abundance of indol-3-yl pyruvic acid, in Intestines (PMID 39288879)
- [[Cadmium co-treated with [Polypropylenes results in increased abundance of Microplastics]] affects metabolic process] which results in decreased abundance of indole-3-lactic acid, in Intestines (PMID 39288879)
- [[Cadmium co-treated with [Polypropylenes results in increased abundance of Microplastics]] affects metabolic process] which results in decreased abundance of Lysine, in Intestines (PMID 39288879)
- [[Cadmium co-treated with [Polypropylenes results in increased abundance of Microplastics]] affects metabolic process] which results in decreased abundance of malic acid, in Intestines (PMID 39288879)
- [[Cadmium co-treated with [Polypropylenes results in increased abundance of Microplastics]] affects metabolic process] which results in decreased abundance of N-acetylhistidine, in Intestines (PMID 39288879)
- [[Cadmium co-treated with [Polypropylenes results in increased abundance of Microplastics]] affects metabolic process] which results in decreased abundance of N-acetylmethionine, in Intestines (PMID 39288879)
- [[Cadmium co-treated with [Polypropylenes results in increased abundance of Microplastics]] affects metabolic process] which results in decreased abundance of N-acetylphenylalanine, in Intestines (PMID 39288879)
- [[Cadmium co-treated with [Polypropylenes results in increased abundance of Microplastics]] affects metabolic process] which results in decreased abundance of Niacin, in Intestines (PMID 39288879)
- [[Cadmium co-treated with [Polypropylenes results in increased abundance of Microplastics]] affects metabolic process] which results in decreased abundance of N-lactoyl-phenylalanine, in Intestines (PMID 39288879)
- [[Cadmium co-treated with [Polypropylenes results in increased abundance of Microplastics]] affects metabolic process] which results in decreased abundance of octopine, in Intestines (PMID 39288879)
- [[Cadmium co-treated with [Polypropylenes results in increased abundance of Microplastics]] affects metabolic process] which results in decreased abundance of Ornithine, in Intestines (PMID 39288879)
- [[Cadmium co-treated with [Polypropylenes results in increased abundance of Microplastics]] affects metabolic process] which results in decreased abundance of Prostaglandin D2, in Intestines (PMID 39288879)
- [[Cadmium co-treated with [Polypropylenes results in increased abundance of Microplastics]] affects metabolic process] which results in decreased abundance of Pyridoxamine, in Intestines (PMID 39288879)
- [[Cadmium co-treated with [Polypropylenes results in increased abundance of Microplastics]] affects metabolic process] which results in decreased abundance of S-Adenosylmethionine, in Intestines (PMID 39288879)
- [[Cadmium co-treated with [Polypropylenes results in increased abundance of Microplastics]] affects metabolic process] which results in decreased abundance of Sodium Cholate, in Intestines (PMID 39288879)
- [[Cadmium co-treated with [Polypropylenes results in increased abundance of Microplastics]] affects metabolic process] which results in decreased abundance of Taurochenodeoxycholic Acid, in Intestines (PMID 39288879)
- [[Cadmium co-treated with [Polypropylenes results in increased abundance of Microplastics]] affects metabolic process] which results in decreased abundance of Taurocholic Acid, in Intestines (PMID 39288879)
- [[Cadmium co-treated with [Polypropylenes results in increased abundance of Microplastics]] affects metabolic process] which results in decreased abundance of Taurodeoxycholic Acid, in Intestines (PMID 39288879)
- [[Cadmium co-treated with [Polypropylenes results in increased abundance of Microplastics]] affects metabolic process] which results in decreased abundance of Tryptophan, in Intestines (PMID 39288879)
- [[Cadmium co-treated with [Polypropylenes results in increased abundance of Microplastics]] affects metabolic process] which results in decreased abundance of ursodoxicoltaurine, in Intestines (PMID 39288879)
- [[Cadmium co-treated with [Polypropylenes results in increased abundance of Microplastics]] affects metabolic process] which results in decreased abundance of veratraldehyde, in Intestines (PMID 39288879)
- [[Cadmium co-treated with [Polypropylenes results in increased abundance of Microplastics]] affects metabolic process] which results in increased abundance of 1,14-tetradecanedioic acid, in Intestines (PMID 39288879)
- [[Cadmium co-treated with [Polypropylenes results in increased abundance of Microplastics]] affects metabolic process] which results in increased abundance of 12-hydroxydodecanoic acid, in Intestines (PMID 39288879)
- [[Cadmium co-treated with [Polypropylenes results in increased abundance of Microplastics]] affects metabolic process] which results in increased abundance of 1a,1b-dihomoprostaglandin F2, in Intestines (PMID 39288879)
- [[Cadmium co-treated with [Polypropylenes results in increased abundance of Microplastics]] affects metabolic process] which results in increased abundance of 4-ketoproline, in Intestines (PMID 39288879)
- [[Cadmium co-treated with [Polypropylenes results in increased abundance of Microplastics]] affects metabolic process] which results in increased abundance of 6-pentylpyrone, in Intestines (PMID 39288879)
- [[Cadmium co-treated with [Polypropylenes results in increased abundance of Microplastics]] affects metabolic process] which results in increased abundance of 9-deoxy-delta-9-prostaglandin D2, in Intestines (PMID 39288879)
- [[Cadmium co-treated with [Polypropylenes results in increased abundance of Microplastics]] affects metabolic process] which results in increased abundance of 9-hydroperoxy-11,12-octadecadienoic acid, in Intestines (PMID 39288879)
- [[Cadmium co-treated with [Polypropylenes results in increased abundance of Microplastics]] affects metabolic process] which results in increased abundance of alpha-glycerophosphoric acid, in Intestines (PMID 39288879)
- [[Cadmium co-treated with [Polypropylenes results in increased abundance of Microplastics]] affects metabolic process] which results in increased abundance of andrographolide, in Intestines (PMID 39288879)
- [[Cadmium co-treated with [Polypropylenes results in increased abundance of Microplastics]] affects metabolic process] which results in increased abundance of benzylideneacetone, in Intestines (PMID 39288879)
- [[Cadmium co-treated with [Polypropylenes results in increased abundance of Microplastics]] affects metabolic process] which results in increased abundance of cinnamaldehyde, in Intestines (PMID 39288879)
- [[Cadmium co-treated with [Polypropylenes results in increased abundance of Microplastics]] affects metabolic process] which results in increased abundance of citraconic acid, in Intestines (PMID 39288879)
- [[Cadmium co-treated with [Polypropylenes results in increased abundance of Microplastics]] affects metabolic process] which results in increased abundance of cuminaldehyde, in Intestines (PMID 39288879)
- [[Cadmium co-treated with [Polypropylenes results in increased abundance of Microplastics]] affects metabolic process] which results in increased abundance of Epitestosterone, in Intestines (PMID 39288879)
- [[Cadmium co-treated with [Polypropylenes results in increased abundance of Microplastics]] affects metabolic process] which results in increased abundance of ergocryptine, in Intestines (PMID 39288879)
- [[Cadmium co-treated with [Polypropylenes results in increased abundance of Microplastics]] affects metabolic process] which results in increased abundance of ethylmalonic acid, in Intestines (PMID 39288879)
- [[Cadmium co-treated with [Polypropylenes results in increased abundance of Microplastics]] affects metabolic process] which results in increased abundance of gingerol, in Intestines (PMID 39288879)
- [[Cadmium co-treated with [Polypropylenes results in increased abundance of Microplastics]] affects metabolic process] which results in increased abundance of Guanine, in Intestines (PMID 39288879)
- [[Cadmium co-treated with [Polypropylenes results in increased abundance of Microplastics]] affects metabolic process] which results in increased abundance of Guanosine, in Intestines (PMID 39288879)
- [[Cadmium co-treated with [Polypropylenes results in increased abundance of Microplastics]] affects metabolic process] which results in increased abundance of jasmone, in Intestines (PMID 39288879)
- [[Cadmium co-treated with [Polypropylenes results in increased abundance of Microplastics]] affects metabolic process] which results in increased abundance of Mestranol, in Intestines (PMID 39288879)
- [[Cadmium co-treated with [Polypropylenes results in increased abundance of Microplastics]] affects metabolic process] which results in increased abundance of Neopterin, in Intestines (PMID 39288879)
- [[Cadmium co-treated with [Polypropylenes results in increased abundance of Microplastics]] affects metabolic process] which results in increased abundance of N-epsilon-acetyllysine, in Intestines (PMID 39288879)
- [[Cadmium co-treated with [Polypropylenes results in increased abundance of Microplastics]] affects metabolic process] which results in increased abundance of N-glycolylneuraminic acid, in Intestines (PMID 39288879)
